Thiamine diphosphate biosynthesis in Methanospirillum hungatei JF-1 (strain ATCC 27890 / DSM 864 / NBRC 100397 / JF-1)

Class: Cofactor biosynthesis

Member: Phosphomethylpyrimidine synthase, gene thiC (Mhun_1712), UniProt Q2FQY7, EC 4.1.99.17
  5-amino-1-(5-phospho-beta-D-ribosyl)imidazole + S-adenosyl-L-methionine = 4-amino-2-methyl-5-(phosphooxymethyl)pyrimidine + CO + 5'-deoxyadenosine + formate + L-methionine + 3 H(+) [RHEA:24840]
  Cofactors: [4Fe-4S] cluster
  Function: Catalyzes the synthesis of the hydroxymethylpyrimidine phosphate (HMP-P) moiety of thiamine from aminoimidazole ribotide (AIR) in a radical S-adenosyl-L-methionine (SAM)-dependent reaction.
  Evidence for the pathway: by sequence model

Sub-pathway: 4-methyl-5-(2-phosphoethyl)-thiazole from 5-(2-hydroxyethyl)-4-methylthiazole
Step 1 of 1: Hydroxyethylthiazole kinase, gene thiM (Mhun_2217), UniProt Q2FNE1, EC 2.7.1.50
  5-(2-hydroxyethyl)-4-methylthiazole + ATP = 4-methyl-5-(2-phosphooxyethyl)-thiazole + ADP + H(+) [RHEA:24212]
  Cofactors: Mg(2+)
  Function: Catalyzes the phosphorylation of the hydroxyl group of 4-methyl-5-beta-hydroxyethylthiazole (THZ).
  Evidence for the pathway: by sequence model

Sub-pathway: thiamine phosphate from 4-amino-2-methyl-5-diphosphomethylpyrimidine and 4-methyl-5-(2-phosphoethyl)-thiazole
Step 1 of 1: Thiamine-phosphate synthase, gene thiE (Mhun_1934), UniProt Q2FM63, EC 2.5.1.3
  2-[(2R,5Z)-2-carboxy-4-methylthiazol-5(2H)-ylidene]ethyl phosphate + 4-amino-2-methyl-5-(diphosphooxymethyl)pyrimidine + 2 H(+) = thiamine phosphate + CO2 + diphosphate [RHEA:47844]
  2-(2-carboxy-4-methylthiazol-5-yl)ethyl phosphate + 4-amino-2-methyl-5-(diphosphooxymethyl)pyrimidine + 2 H(+) = thiamine phosphate + CO2 + diphosphate [RHEA:47848]
  4-methyl-5-(2-phosphooxyethyl)-thiazole + 4-amino-2-methyl-5-(diphosphooxymethyl)pyrimidine + H(+) = thiamine phosphate + diphosphate [RHEA:22328]
  Cofactors: Mg(2+)
  Evidence for the pathway: by sequence model

Sub-pathway: thiamine diphosphate from thiamine phosphate
Step 1 of 1: Thiamine-monophosphate kinase, gene thiL (Mhun_2605), UniProt Q2FSV9, EC 2.7.4.16
  thiamine phosphate + ATP = thiamine diphosphate + ADP [RHEA:15913]
  Function: Catalyzes the ATP-dependent phosphorylation of thiamine-monophosphate (TMP) to form thiamine-pyrophosphate (TPP), the active form of vitamin B1.
  Evidence for the pathway: by sequence model
